Organism: Mycobacterium tuberculosis H37Rv
Source: CollecTF

Repressed targets (6):
- rpmB1 (Rv0105c), 50S ribosomal protein L28: site CCTGTTGAAAATAGTTTTCGACAACC at NC_000962.3:124287-124312, Beta-gal reporter assay, DNAse footprinting, EMSA, qRT-PCR [RNA], PMID 17098899
- rpmB2 (Rv2058c), 50S ribosomal protein L28: site CTTATTGAAAATCATTTTCGACAACA at NC_000962.3:2315087-2315112, Beta-gal reporter assay, DNAse footprinting, EMSA, qRT-PCR [RNA], PMID 17098899
- Rv2059, hypothetical protein: site CAATAATGAAAACTGTTATCGATAAG at NC_000962.3:2315141-2315166, Beta-gal reporter assay, DNAse footprinting, EMSA, qRT-PCR [RNA], PMID 17098899
- Rv0106, hypothetical protein: site GTTTAATGGCAATCATTTTCAATAAG at NC_000962.3:124340-124365, Beta-gal reporter assay, DNAse footprinting, EMSA, qRT-PCR [RNA], PMID 17098899
Operon Rv0280 to Rv0282
  - PPE3 (Rv0280), PPE family protein PPE3: site CATAATGAAAATCATGTTCAGTAAGC at NC_000962.3:341942-341967, Beta-gal reporter assay, DNAse footprinting, EMSA, qRT-PCR [RNA], PMID 17098899
  - eccA3 (Rv0282), ESX-3 secretion system protein EccA

Regulon: Zur regulon
Regulator gene: P9WN85, zinc uptake regulation protein
